Pathway figure: The elucidated pathway of starch biosynthesis in maize
Paper: The genetic architecture of amylose biosynthesis in maize kernel. Changsheng Li, et al. Plant Biotechnol J. 2018 Feb;16(2):688-695. PMC5787843, F1

Caption: The elucidated pathway of starch biosynthesis in maize. The model summarizes the elucidated key enzymes involved in starch synthesis. Basically, ADP‐glucose as the glucosyl donor for starch biosynthesis is activated by ADP‐glucose pyrophosphorylase (AGPase), which is composed of two large subunits (AGP LSU) and two small subunits (AGP SSU). In amyloplast, the amylose is synthesized by granule‐bound starch synthase (GBSS), while amylopectin biosynthesis requires three more coordinated enzymes of soluble starch synthase (SS), starch‐branching enzyme (BE) and starch‐debranching enzyme (DBE).
